Pathway figure: P2 Receptors: Novel Disease Markers and Metabolic Checkpoints in Immune Cells
Paper: P2 Receptors: Novel Disease Markers and Metabolic Checkpoints in Immune Cells. Valentina Vultaggio-Poma, et al. Biomolecules. 2022 Jul;12(7):983. PMC9313346, F2
Possible Homo sapiens genes, matched automatically to the figure's text: PANX1, CD80, CD28, MTOR, APC
Possible Mus musculus genes, matched automatically to the figure's text: Panx1, Cd80, Cd28, Mtor, Apc

Caption: P2 receptors and mitochondria concur to support T-cell activation. Ligation of both T-cell receptor (TCR) and the costimulatory molecule CD28 increases glycolysis and mitochondrial metabolism through the phosphatidylinositol 3 kinase/Akt/mammalian target of rapamycin complex 1 (PI3K/AKT/mTOR) pathway and the downstream activation of transcription factors such as nuclear factor of activated T cells (NFAT) and nuclear kappa-light-chain-enhancer of activated B cells (NFkB). Upon antigen recognition, mitochondria are relocated to the immune synapse to sustain calcium signalling and supply local ATP, which is also partially released via pannexin 1 (panx-1) hemichannels. Extracellular ATP activates P2X1R, P2X4R and P2X7R, triggering a localized calcium influx that stimulates oxidative phosphorylation (OXPHOS) and mitochondrial respiration. Extracellular ATP is hydrolysed to ADP, which activates specific P2Y receptors such as P2Y1R and P2Y12R, boosting intracellular calcium signalling and mitochondrial ATP synthesis. Moreover, extracellular Ca2+ influx and mitochondrial Ca2+ uptake are required for reactive oxygen species (ROS) production and the modulation of ROS-dependent transcription factors NFAT and NF-kB. APC, antigen-presenting cell; panx-1, pannexin-1.
